MNXR133417: peroxidase

Reaction: L-Tyrosinol + H2O2 = Acceptor + 2 H2O
Not balanced or not checked.
EC numbers: 1.11.1.7 (peroxidase)

The same reaction in each source database:
- SABIO-RK 7664: H2O2 + L-Tyrosinol = 2 H2O + Oxidized donor
